Automatic matches of the figure's words to Homo sapiens gene names (unchecked): MST1, SAV1, LATS1, NF2

Caption: Canonical and non-canonical hippo pathway in ischemic heart disease.
Paper: Targeting NF2-Hippo/Yap signaling pathway for cardioprotection after ischemia/reperfusion injury. Masum M. Mia, et al. Ann Transl Med. 2016 Dec;4(24):545. PMC5233495, F1
Pathway figure: Canonical and non-canonical hippo pathway in ischemic heart disease
